# L-826266
Type: synthetic organic

Targets:
1. EP3 receptor [PTGER3] (antagonist; pKi 8.0-9.1; human; PMID 18287210, 20973775)
2. EP3 receptor [PTGER3] (antagonist, selective; pKi 9.1; human; EP3-III isoform (pKi=8.04 in the presence of HSA); PMID 11504634)
3. EP3 receptor [PTGER3] (antagonist; pKB 8.4; human; PMID 18287210)